Ortholog: plasminogen activator
KEGG ortholog K08566
Symbol: pla
EC: 3.4.23.48

Functional classification:
KEGG Orthology (KO) > Brite Hierarchies > Protein families: metabolism > Peptidases and inhibitors
Enzymes > 3. Hydrolases > 3.4  Acting on peptide bonds (peptidases) > 3.4.23  Aspartic endopeptidases > 3.4.23.48  plasminogen activator Pla
Peptidases and inhibitors > Aspartic peptidases > Family A26: omptin family

References:
Kukkonen M et al. Protein regions important for plasminogen activation and inactivation of alpha2-antiplasmin in the surface protease Pla of Yersinia pestis. Mol Microbiol 40:1097-111 (2001) PMID:11401715
